fuzi drug herbal
Rattus norvegicus, Comparative Toxicogenomics Database, MeSH C575009

Fuzi drug herbal results in increased expression of mRNA:
- Bax, Casp3 (PMID 37464262)

Fuzi drug herbal results in increased expression of protein:
- Bax, Casp3 (PMID 37464262)

Fuzi drug herbal results in decreased expression of mRNA:
- Bcl2 (PMID 37464262)

Fuzi drug herbal results in decreased expression of protein:
- Bcl2 (PMID 37464262)

Interactions in context:
- fuzi drug herbal inhibits the reaction [RANK Ligand results in increased expression of CTSK mRNA] (PMID 37464262)
- fuzi drug herbal inhibits the reaction [RANK Ligand results in increased expression of CTSK protein] (PMID 37464262)
- fuzi drug herbal inhibits the reaction [RANK Ligand results in increased expression of FOS protein] (PMID 37464262)
- fuzi drug herbal inhibits the reaction [RANK Ligand results in increased expression of MMP9 mRNA] (PMID 37464262)
- fuzi drug herbal inhibits the reaction [RANK Ligand results in increased expression of MMP9 protein] (PMID 37464262)
- fuzi drug herbal inhibits the reaction [RANK Ligand results in increased expression of NFATC1 mRNA] (PMID 37464262)
- fuzi drug herbal inhibits the reaction [RANK Ligand results in increased expression of NFATC1 protein] (PMID 37464262)
- fuzi drug herbal inhibits the reaction [RANK Ligand results in increased phosphorylation of RELA protein] (PMID 37464262)
- fuzi drug herbal inhibits the reaction [RANK Ligand results in increased expression of TRAF6 mRNA] (PMID 37464262)
- fuzi drug herbal inhibits the reaction [RANK Ligand results in increased expression of TRAF6 protein] (PMID 37464262)

Effects on cell and tissue processes:
- fuzi drug herbal results in increased negative regulation of cell growth, in Macrophages (PMID 37464262)
- fuzi drug herbal inhibits the reaction [RANK Ligand results in increased positive regulation of actin filament binding], in Macrophages, Osteoclasts (PMID 37464262)
- fuzi drug herbal inhibits the reaction [RANK Ligand results in increased positive regulation of osteoclast development], in Macrophages, Osteoclasts (PMID 37464262)
